MNXR162665: Siroheme transport via ABC system periplasm to cytosol

Reaction: siroheme (MNXM1104857) [side 1] + H(+) (MNXM1) [side 1] + ADP (MNXM40333) [side 1] + phosphate (MNXM9) [side 1] = siroheme (MNXM1104857) [side 2] + ATP (MNXM3) [side 1] + H2O (WATER) [side 1]
Mass and charge balanced. Transport between compartments.
Compounds:
- siroheme (MNXM1104857; chebi:60052), C42H36FeN4O16, charge -8, SMILES C[C@@]1(CC(=O)[O-])C2=CC3=[N+]4C(=CC5=C(CCC(=O)[O-])C(CC(=O)[O-])=C6C=C7[C@@H](CCC(=O)[O-])[C@](C)(CC(=O)[O-])C8=[N+]7[Fe-2]4(N2C(=C8)[C@H]1CCC(=O)[O-])N56)C(CCC(=O)[O-])=C3CC(=O)[O-]
- H(+) (MNXM1; mnx:PROTON), H, charge 1, SMILES [H+]
- ADP (MNXM40333; chebi:456216), C10H12N5O10P2, charge -3, SMILES NC1=NC=NC2=C1N=CN2[C@@H]1O[C@H](COP(=O)([O-])OP(=O)([O-])[O-])[C@@H](O)[C@H]1O
- phosphate (MNXM9; chebi:43474), HO4P, charge -2, SMILES [H]OP(=O)([O-])[O-]
- ATP (MNXM3; chebi:30616), C10H12N5O13P3, charge -4, SMILES NC1=NC=NC2=C1N=CN2[C@@H]1O[C@H](COP(=O)([O-])OP(=O)([O-])OP(=O)([O-])[O-])[C@@H](O)[C@H]1O
- H2O (WATER; mnx:WATER), H2O, charge 0, SMILES [H]O[H]

The same reaction in each source database:
- BiGG SHEME2abcpp (Siroheme transport via ABC system periplasm to cytosol): ADP C10H12N5O10P2 [cytosol] + H+ [cytosol] + Phosphate [cytosol] + Siroheme C42H36FeN4O16 [cytosol] = ATP C10H12N5O13P3 [cytosol] + H2O H2O [cytosol] + Siroheme C42H36FeN4O16 [periplasm]
